Zdhhc22 (MGI:MGI:2685108)
Organism: Mus musculus
Type: Gene Ontology causal activity model

Annotated activities:
- Zdhhc22 acts causally upstream of or within protein palmitoylation [mutant phenotype: PMID 22399288]
- Zdhhc22 acts causally upstream of or within protein localization to plasma membrane [mutant phenotype: PMID 22399288]
- Zdhhc22 has protein-cysteine S-palmitoyltransferase activity [mutant phenotype: PMID 22399288]